Complex: Cytoplasmic Pantothenate kinase 2 complex
Organism: Homo sapiens
Complex Portal accession: CPX-26670
Also called: Cytoplasmic PANK2 complex
Assembly: Homodimer

Critical regulator of intracellular levels of coenzyme A (CoA). Cytoplasmic complex that catalyzes the first and rate-limiting step in CoA biosynthesis by phosphorylating pantothenate to produce 4′-phosphopantothenate. The biosynthesis of CoA from pantothenate involves five universally conserved steps. First, pantothenate is phosphorylated by a pantothenate kinase (this complex, see also CPX-26668, CPX-26669, CPX-26671). In the second step, 4′-phosphopantothenate is conjugated with cysteine by phosphopantothenoylcysteine synthetase (see CPX-26667). The resulting intermediate is then converted to 4′-phosphopantetheine by phosphopantothenoylcysteine decarboxylase (see CPX-26563). The final two steps are catalyzed by phosphopantetheine adenylyltransferase (COASY, Q13057), which adenylates 4′-phosphopantetheine to form dephospho-CoA, followed by phosphorylation of dephospho-CoA by dephospho-CoA kinase (also COASY) to yield the final CoA product. Mutations in PANK2 is implicated in Pantothenate-kinase-associated neurodegeneration (PKAN), a rare genetic disease and a form of neurodegeneration with brain iron accumulation (NBIA).

Gene Ontology: cytoplasm (GO:0005737); pantothenate kinase activity (GO:0004594); coenzyme A biosynthetic process (GO:0015937)

Components:
PANK2 (Pantothenate kinase 2, mitochondrial, UniProt Q9BZ23-4), 2 copies

Disease: Neurodegeneration with brain iron accumulation 1 (NBIA1)[MIM:234200]: Autosomal recessive neurodegenerative disorder associated with iron accumulation in the brain, primarily in the basal ganglia. Clinical manifestations include progressive muscle spasticity, hyperreflexia, muscle rigidity, dystonia, dysarthria, and intellectual deterioration which progresses to severe dementia over several years. It is clinically classified into classic, atypical, and intermediate phenotypes. Classic forms present with onset in first decade, rapid progression, loss of independent ambulation within 15 years. Atypical forms have onset in second decade, slow progression, maintenance of independent ambulation up to 40 years later. Intermediate forms manifest onset in first decade with slow progression or onset in second decade with rapid progression. Patients with early onset tend to also develop pigmentary retinopathy, whereas those with later onset tend to also have speech disorders and psychiatric features. All patients have the 'eye of the tiger' sign on brain MRI.
EC: 2.7.1.33
Rhea reactions: RHEA:16373
Evidence: physical interaction evidence used in manual assertion (ECO:0000353); wwpdb:5E26
References: PMID 35204826, PMID 15659606, PMID 16272150, PMID 23634310, PMID 30221726